Pathway: 7,8-dihydroneopterin triphosphate biosynthesis
Organism: Cereibacter sphaeroides (strain ATCC 17029 / ATH 2.4.9) (Rhodobacter sphaeroides)

Class: Cofactor biosynthesis

Sub-pathway: 7,8-dihydroneopterin triphosphate from GTP
Step 1 of 1: GTP cyclohydrolase FolE2, gene folE2 (Rsph17029_0501), UniProt A3PH01, EC 3.5.4.16
  GTP + H2O = 7,8-dihydroneopterin 3'-triphosphate + formate + H(+) [RHEA:17473]
  Evidence for the pathway: by sequence model
